mono-(2-ethylhexyl)phthalate (part 7 of 11)
Mus musculus, Comparative Toxicogenomics Database, MeSH C016599

- [mono-(2-ethylhexyl)phthalate co-treated with Tretinoin] results in decreased expression of NPY2R mRNA (PMID 36189433)
- Acetylcysteine inhibits the reaction [mono-(2-ethylhexyl)phthalate results in increased expression of NQO1 protein] (PMID 39307383)
- Ru 360 inhibits the reaction [mono-(2-ethylhexyl)phthalate results in increased expression of NQO1 protein] (PMID 39307383)
- [mono-(2-ethylhexyl)phthalate co-treated with Tretinoin] results in increased expression of NR0B1 mRNA (PMID 36189433)
- mono-(2-ethylhexyl)phthalate binds to and results in increased activity of NR1I2 protein (PMID 33049310)
- mono-(2-ethylhexyl)phthalate binds to and results in increased activity of NR1I3 protein (PMID 18832183)
- mono-(2-ethylhexyl)phthalate inhibits the reaction [Androstane-3,17-diol binds to and results in decreased activity of NR1I3 protein] (PMID 18832183)
- [monoethyl phthalate co-treated with mono-(2-ethylhexyl)phthalate co-treated with mono-isobutyl phthalate co-treated with monoisononylphthalate co-treated with mono-benzyl phthalate] results in increased expression of NR1I3 mRNA (PMID 31884101)
- [Genistein co-treated with mono-(2-ethylhexyl)phthalate] affects the expression of NR2F2 mRNA (PMID 27181934)
- [mono-(2-ethylhexyl)phthalate co-treated with Tretinoin] results in increased expression of NR4A3 mRNA (PMID 36189433)
- [Genistein co-treated with mono-(2-ethylhexyl)phthalate] results in increased expression of NR5A1 mRNA (PMID 27181934)
- [mono-(2-ethylhexyl)phthalate co-treated with Tretinoin] results in decreased expression of NRAP mRNA (PMID 36189433)
- [mono-(2-ethylhexyl)phthalate co-treated with Tretinoin] results in increased expression of NRP2 mRNA (PMID 36189433)
- [mono-(2-ethylhexyl)phthalate co-treated with Tretinoin] results in increased expression of NRSN2 mRNA (PMID 36189433)
- [mono-(2-ethylhexyl)phthalate co-treated with Tretinoin] results in decreased expression of NRXN3 mRNA (PMID 36189433)
- [mono-(2-ethylhexyl)phthalate co-treated with Tretinoin] results in decreased expression of NTRK2 mRNA (PMID 36189433)
- [mono-(2-ethylhexyl)phthalate co-treated with Tretinoin] results in decreased expression of NTS mRNA (PMID 36189433)
- [mono-(2-ethylhexyl)phthalate co-treated with Tretinoin] results in increased expression of NTSR1 mRNA (PMID 36189433)
- [mono-(2-ethylhexyl)phthalate co-treated with Tretinoin] results in increased expression of NUP62CL mRNA (PMID 36189433)
- [monoethyl phthalate co-treated with mono-(2-ethylhexyl)phthalate co-treated with monobutyl phthalate co-treated with monoisononylphthalate co-treated with mono-isobutyl phthalate co-treated with mono-benzyl phthalate] affects the expression of NUP62CL mRNA (PMID 39752319)
- [monoethyl phthalate co-treated with mono-(2-ethylhexyl)phthalate co-treated with monobutyl phthalate co-treated with monoisononylphthalate co-treated with mono-isobutyl phthalate co-treated with mono-benzyl phthalate] affects the expression of NUSAP1 mRNA (PMID 39752319)
- [mono-(2-ethylhexyl)phthalate co-treated with Tretinoin] results in decreased expression of NUTM1 mRNA (PMID 36189433)
- [mono-(2-ethylhexyl)phthalate co-treated with Tretinoin] results in decreased expression of NXPH4 mRNA (PMID 36189433)
- [mono-(2-ethylhexyl)phthalate co-treated with Tretinoin] results in decreased expression of OAS1A mRNA (PMID 36189433)
- [mono-(2-ethylhexyl)phthalate co-treated with Tretinoin] results in decreased expression of OAS1B mRNA (PMID 36189433)
- [mono-(2-ethylhexyl)phthalate co-treated with Tretinoin] results in decreased expression of OAS1D mRNA (PMID 36189433)
- Lycopene inhibits the reaction [mono-(2-ethylhexyl)phthalate results in decreased expression of OCLN protein] (PMID 36087924)
- selenomethylselenocysteine inhibits the reaction [mono-(2-ethylhexyl)phthalate results in decreased expression of OCLN protein] (PMID 39360521)
- [monoethyl phthalate co-treated with mono-(2-ethylhexyl)phthalate co-treated with monobutyl phthalate co-treated with monoisononylphthalate co-treated with mono-isobutyl phthalate co-treated with mono-benzyl phthalate] affects the expression of ODC1 mRNA (PMID 39752319)
- [mono-(2-ethylhexyl)phthalate co-treated with Tretinoin] results in increased expression of OIT3 mRNA (PMID 36189433)
- [mono-(2-ethylhexyl)phthalate co-treated with Tretinoin] results in decreased expression of OPCML mRNA (PMID 36189433)
- [mono-(2-ethylhexyl)phthalate co-treated with Tretinoin] results in increased expression of OPRD1 mRNA (PMID 36189433)
- [mono-(2-ethylhexyl)phthalate co-treated with Tretinoin] results in decreased expression of OPRL1 mRNA (PMID 36189433)
- [mono-(2-ethylhexyl)phthalate co-treated with Tretinoin] results in decreased expression of OPTC mRNA (PMID 36189433)
- [mono-(2-ethylhexyl)phthalate co-treated with Tretinoin] results in decreased expression of OR2AK5 mRNA (PMID 36189433)
- [mono-(2-ethylhexyl)phthalate co-treated with Tretinoin] results in increased expression of OR5M3B mRNA (PMID 36189433)
- [mono-(2-ethylhexyl)phthalate co-treated with Tretinoin] results in increased expression of OR5M9 mRNA (PMID 36189433)
- [mono-(2-ethylhexyl)phthalate co-treated with Tretinoin] results in increased expression of OSCAR mRNA (PMID 36189433)
- [mono-(2-ethylhexyl)phthalate co-treated with Tretinoin] results in increased expression of OSGIN1 mRNA (PMID 36189433)
- [mono-(2-ethylhexyl)phthalate co-treated with Tretinoin] results in decreased expression of OSR1 mRNA (PMID 36189433)
- [mono-(2-ethylhexyl)phthalate co-treated with Tretinoin] results in increased expression of OTUD6A mRNA (PMID 36189433)
- [mono-(2-ethylhexyl)phthalate co-treated with Tretinoin] results in decreased expression of OTX2 mRNA (PMID 36189433)
- [mono-(2-ethylhexyl)phthalate co-treated with Tretinoin] results in increased expression of OXNAD1 mRNA (PMID 36189433)
- [mono-(2-ethylhexyl)phthalate co-treated with Tretinoin] results in increased expression of P2RY14 mRNA (PMID 36189433)
- [mono-(2-ethylhexyl)phthalate co-treated with Tretinoin] results in decreased expression of PADI6 mRNA (PMID 36189433)
- [mono-(2-ethylhexyl)phthalate co-treated with Tretinoin] results in decreased expression of PAK5 mRNA (PMID 36189433)
- [mono-(2-ethylhexyl)phthalate co-treated with Tretinoin] results in decreased expression of PAK6 mRNA (PMID 36189433)
- [monoethyl phthalate co-treated with mono-(2-ethylhexyl)phthalate co-treated with monobutyl phthalate co-treated with monoisononylphthalate co-treated with mono-isobutyl phthalate co-treated with mono-benzyl phthalate] affects the expression of PANK1 mRNA (PMID 39752319)
- [mono-(2-ethylhexyl)phthalate co-treated with Tretinoin] results in increased expression of PAPPA2 mRNA (PMID 36189433)
- [mono-(2-ethylhexyl)phthalate co-treated with Tretinoin] results in increased expression of PAPSS2 mRNA (PMID 36189433)
- 4-phenylbutyric acid inhibits the reaction [mono-(2-ethylhexyl)phthalate results in increased expression of PARK protein] (PMID 37692514)
- Acetylcysteine inhibits the reaction [mono-(2-ethylhexyl)phthalate results in increased expression of PARK protein] (PMID 37692514)
- Toyocamycin inhibits the reaction [mono-(2-ethylhexyl)phthalate results in increased expression of PARK protein] (PMID 37692514)
- [mono-(2-ethylhexyl)phthalate co-treated with Tretinoin] results in decreased expression of PARP14 mRNA (PMID 36189433)
- [mono-(2-ethylhexyl)phthalate co-treated with Tretinoin] results in increased expression of PATL2 mRNA (PMID 36189433)
- [mono-(2-ethylhexyl)phthalate co-treated with Tretinoin] results in increased expression of PAX2 mRNA (PMID 36189433)
- [mono-(2-ethylhexyl)phthalate co-treated with Tretinoin] results in increased expression of PAX6 mRNA (PMID 36189433)
- [monoethyl phthalate co-treated with mono-(2-ethylhexyl)phthalate co-treated with monobutyl phthalate co-treated with monoisononylphthalate co-treated with mono-isobutyl phthalate co-treated with mono-benzyl phthalate] affects the expression of PBX1 mRNA (PMID 39752319)
- [mono-(2-ethylhexyl)phthalate co-treated with Tretinoin] results in decreased expression of PBX3 mRNA (PMID 36189433)
- [mono-(2-ethylhexyl)phthalate co-treated with Tretinoin] results in decreased expression of PCDH10 mRNA (PMID 36189433)
- [mono-(2-ethylhexyl)phthalate co-treated with Tretinoin] results in decreased expression of PCDH15 mRNA (PMID 36189433)
- [mono-(2-ethylhexyl)phthalate co-treated with Tretinoin] results in decreased expression of PCDH8 mRNA (PMID 36189433)
- [mono-(2-ethylhexyl)phthalate co-treated with Tretinoin] results in increased expression of PCED1C-PS mRNA (PMID 36189433)
- [monoethyl phthalate co-treated with mono-(2-ethylhexyl)phthalate co-treated with monobutyl phthalate co-treated with monoisononylphthalate co-treated with mono-isobutyl phthalate co-treated with mono-benzyl phthalate] affects the expression of PCLAF mRNA (PMID 39752319)
- [mono-(2-ethylhexyl)phthalate co-treated with Tretinoin] results in increased expression of PCNX2 mRNA (PMID 36189433)
- [mono-(2-ethylhexyl)phthalate co-treated with Tretinoin] results in decreased expression of PCSK2 mRNA (PMID 36189433)
- [monoethyl phthalate co-treated with mono-(2-ethylhexyl)phthalate co-treated with monobutyl phthalate co-treated with monoisononylphthalate co-treated with mono-isobutyl phthalate co-treated with mono-benzyl phthalate] affects the expression of PCSK5 mRNA (PMID 39752319)
- [mono-(2-ethylhexyl)phthalate co-treated with Tretinoin] results in increased expression of PCSK9 mRNA (PMID 36189433)
- [mono-(2-ethylhexyl)phthalate co-treated with Tretinoin] results in increased expression of PDE2A mRNA (PMID 36189433)
- [mono-(2-ethylhexyl)phthalate co-treated with Tretinoin] results in decreased expression of PDE6B mRNA (PMID 36189433)
- [mono-(2-ethylhexyl)phthalate co-treated with Tretinoin] results in decreased expression of PDGFA mRNA (PMID 36189433)
- [mono-(2-ethylhexyl)phthalate co-treated with Tretinoin] results in increased expression of PDHA2 mRNA (PMID 36189433)
- [mono-(2-ethylhexyl)phthalate co-treated with Tretinoin] results in decreased expression of PDYN mRNA (PMID 36189433)
- [mono-(2-ethylhexyl)phthalate co-treated with Tretinoin] results in decreased expression of PDZK1 mRNA (PMID 36189433)
- [mono-(2-ethylhexyl)phthalate co-treated with Tretinoin] results in decreased expression of PDZRN4 mRNA (PMID 36189433)
- [mono-(2-ethylhexyl)phthalate co-treated with Tretinoin] results in increased expression of PEG3 mRNA (PMID 36189433)
- [mono-(2-ethylhexyl)phthalate co-treated with Tretinoin] results in increased expression of PERP mRNA (PMID 36189433)
- [mono-(2-ethylhexyl)phthalate co-treated with Tretinoin] results in decreased expression of PEX5L mRNA (PMID 36189433)
- [mono-(2-ethylhexyl)phthalate co-treated with Tretinoin] results in increased expression of PF4 mRNA (PMID 36189433)
- [mono-(2-ethylhexyl)phthalate co-treated with Tretinoin] results in increased expression of PGBD5 mRNA (PMID 36189433)
- [mono-(2-ethylhexyl)phthalate co-treated with Tretinoin] results in decreased expression of PGPEP1L mRNA (PMID 36189433)
- Acetylcysteine inhibits the reaction [mono-(2-ethylhexyl)phthalate results in increased secretion of PGR protein] (PMID 30648648)
- [mono-(2-ethylhexyl)phthalate co-treated with Tretinoin] results in decreased expression of PHEX mRNA (PMID 36189433)
- [mono-(2-ethylhexyl)phthalate co-treated with Tretinoin] results in increased expression of PHF11D mRNA (PMID 36189433)
- [mono-(2-ethylhexyl)phthalate co-treated with Tretinoin] results in decreased expression of PHLDA2 mRNA (PMID 36189433)
- [mono-(2-ethylhexyl)phthalate co-treated with Tretinoin] results in decreased expression of PIFO mRNA (PMID 36189433)
- Melatonin inhibits the reaction [mono-(2-ethylhexyl)phthalate results in decreased expression of PIK3R1 mRNA] (PMID 37975621)
- Melatonin inhibits the reaction [mono-(2-ethylhexyl)phthalate results in decreased expression of PIK3R1 protein] (PMID 37975621)
- [monoethyl phthalate co-treated with mono-(2-ethylhexyl)phthalate co-treated with monobutyl phthalate co-treated with monoisononylphthalate co-treated with mono-isobutyl phthalate co-treated with mono-benzyl phthalate] affects the expression of PIK3R1 mRNA (PMID 39752319)
- 4-phenylbutyric acid inhibits the reaction [mono-(2-ethylhexyl)phthalate results in increased expression of PINK1 protein] (PMID 37692514)
- Acetylcysteine inhibits the reaction [mono-(2-ethylhexyl)phthalate results in increased expression of PINK1 protein] (PMID 37692514)
- Toyocamycin inhibits the reaction [mono-(2-ethylhexyl)phthalate results in increased expression of PINK1 protein] (PMID 37692514)
- [mono-(2-ethylhexyl)phthalate co-treated with Tretinoin] results in increased expression of PIP5K1B mRNA (PMID 36189433)
- [mono-(2-ethylhexyl)phthalate co-treated with Tretinoin] results in decreased expression of PITPNM3 mRNA (PMID 36189433)
- [mono-(2-ethylhexyl)phthalate co-treated with Tretinoin] results in increased expression of PITX2 mRNA (PMID 36189433)
- [mono-(2-ethylhexyl)phthalate co-treated with Tretinoin] results in increased expression of PITX3 mRNA (PMID 36189433)
- [mono-(2-ethylhexyl)phthalate co-treated with Tretinoin] results in decreased expression of PIWIL4 mRNA (PMID 36189433)
- [mono-(2-ethylhexyl)phthalate co-treated with Tretinoin] results in decreased expression of PKLR mRNA (PMID 36189433)
- [monoethyl phthalate co-treated with mono-(2-ethylhexyl)phthalate co-treated with monobutyl phthalate co-treated with monoisononylphthalate co-treated with mono-isobutyl phthalate co-treated with mono-benzyl phthalate] affects the expression of PLA1A mRNA (PMID 39752319)
- [mono-(2-ethylhexyl)phthalate co-treated with Tretinoin] results in decreased expression of PLA2G10 mRNA (PMID 36189433)
- [mono-(2-ethylhexyl)phthalate co-treated with Tretinoin] results in increased expression of PLAT mRNA (PMID 36189433)
- [mono-(2-ethylhexyl)phthalate co-treated with Tretinoin] results in increased expression of PLB1 mRNA (PMID 36189433)
- [mono-(2-ethylhexyl)phthalate co-treated with Tretinoin] results in increased expression of PLCB1 mRNA (PMID 36189433)
- [mono-(2-ethylhexyl)phthalate co-treated with Tretinoin] results in decreased expression of PLCB2 mRNA (PMID 36189433)
- [mono-(2-ethylhexyl)phthalate co-treated with Tretinoin] results in increased expression of PLEKHB1 mRNA (PMID 36189433)
- [mono-(2-ethylhexyl)phthalate co-treated with Tretinoin] results in decreased expression of PLEKHG4 mRNA (PMID 36189433)
- [monoethyl phthalate co-treated with mono-(2-ethylhexyl)phthalate co-treated with monobutyl phthalate co-treated with monoisononylphthalate co-treated with mono-isobutyl phthalate co-treated with mono-benzyl phthalate] results in increased expression of PLIN1 mRNA (PMID 39150890)
- [Diethylhexyl Phthalate results in increased abundance of mono-(2-ethylhexyl)phthalate] which results in increased expression of PLIN2 mRNA (PMID 38730545)
- [monoethyl phthalate co-treated with mono-(2-ethylhexyl)phthalate co-treated with monobutyl phthalate co-treated with monoisononylphthalate co-treated with mono-isobutyl phthalate co-treated with mono-benzyl phthalate] affects the expression of PLIN2 mRNA (PMID 39752319)
- [monoethyl phthalate co-treated with mono-(2-ethylhexyl)phthalate co-treated with monobutyl phthalate co-treated with monoisononylphthalate co-treated with mono-isobutyl phthalate co-treated with mono-benzyl phthalate] affects the expression of PLK1 mRNA (PMID 39752319)
- [monoethyl phthalate co-treated with mono-(2-ethylhexyl)phthalate co-treated with monobutyl phthalate co-treated with monoisononylphthalate co-treated with mono-isobutyl phthalate co-treated with mono-benzyl phthalate] affects the expression of PLK4 mRNA (PMID 39752319)
- [mono-(2-ethylhexyl)phthalate co-treated with Tretinoin] results in increased expression of PLK5 mRNA (PMID 36189433)
- [monoethyl phthalate co-treated with mono-(2-ethylhexyl)phthalate co-treated with monobutyl phthalate co-treated with monoisononylphthalate co-treated with mono-isobutyl phthalate co-treated with mono-benzyl phthalate] affects the expression of PLTP mRNA (PMID 39752319)
- [monoethyl phthalate co-treated with mono-(2-ethylhexyl)phthalate co-treated with monobutyl phthalate co-treated with monoisononylphthalate co-treated with mono-isobutyl phthalate co-treated with mono-benzyl phthalate] results in increased expression of PLTP mRNA (PMID 39150890)
- [monoethyl phthalate co-treated with mono-(2-ethylhexyl)phthalate co-treated with monobutyl phthalate co-treated with monoisononylphthalate co-treated with mono-isobutyl phthalate co-treated with mono-benzyl phthalate] affects the expression of PLXNB1 mRNA (PMID 39752319)
- [mono-(2-ethylhexyl)phthalate co-treated with Tretinoin] results in increased expression of PLXNB3 mRNA (PMID 36189433)
- [mono-(2-ethylhexyl)phthalate co-treated with Tretinoin] results in decreased expression of PMAIP1 mRNA (PMID 36189433)
- [mono-(2-ethylhexyl)phthalate co-treated with Tretinoin] results in increased expression of PNLIPRP1 mRNA (PMID 36189433)
- [mono-(2-ethylhexyl)phthalate co-treated with Tretinoin] results in decreased expression of PNMT mRNA (PMID 36189433)
- [mono-(2-ethylhexyl)phthalate co-treated with Tretinoin] results in increased expression of PNOC mRNA (PMID 36189433)
- [monoethyl phthalate co-treated with mono-(2-ethylhexyl)phthalate co-treated with monobutyl phthalate co-treated with monoisononylphthalate co-treated with mono-isobutyl phthalate co-treated with mono-benzyl phthalate] affects the expression of PNOC mRNA (PMID 39752319)
- [mono-(2-ethylhexyl)phthalate co-treated with Tretinoin] results in decreased expression of PODN mRNA (PMID 36189433)
- [mono-(2-ethylhexyl)phthalate co-treated with Tretinoin] results in increased expression of POU3F1 mRNA (PMID 36189433)
- [mono-(2-ethylhexyl)phthalate co-treated with Tretinoin] results in increased expression of POU4F1 mRNA (PMID 36189433)
- [monoethyl phthalate co-treated with mono-(2-ethylhexyl)phthalate co-treated with mono-isobutyl phthalate co-treated with monoisononylphthalate co-treated with mono-benzyl phthalate] results in decreased expression of PPARA mRNA (PMID 31884101)
- [monoethyl phthalate co-treated with mono-(2-ethylhexyl)phthalate co-treated with mono-isobutyl phthalate co-treated with monoisononylphthalate co-treated with mono-benzyl phthalate] results in increased expression of PPARD mRNA (PMID 31884101)
- mono-(2-ethylhexyl)phthalate binds to and results in increased activity of PPARG protein (PMID 33049310)
- [monoethyl phthalate co-treated with mono-(2-ethylhexyl)phthalate co-treated with mono-isobutyl phthalate co-treated with monoisononylphthalate co-treated with mono-benzyl phthalate] results in increased expression of PPARG mRNA (PMID 31884101)
- [mono-(2-ethylhexyl)phthalate co-treated with Tretinoin] results in increased expression of PPEF2 mRNA (PMID 36189433)
- [mono-(2-ethylhexyl)phthalate co-treated with Tretinoin] results in decreased expression of PPFIA3 mRNA (PMID 36189433)
- [mono-(2-ethylhexyl)phthalate co-treated with Tretinoin] results in increased expression of PPFIBP2 mRNA (PMID 36189433)
- [monoethyl phthalate co-treated with mono-(2-ethylhexyl)phthalate co-treated with monobutyl phthalate co-treated with monoisononylphthalate co-treated with mono-isobutyl phthalate co-treated with mono-benzyl phthalate] affects the expression of PPIH mRNA (PMID 39752319)
- [monoethyl phthalate co-treated with mono-(2-ethylhexyl)phthalate co-treated with monobutyl phthalate co-treated with monoisononylphthalate co-treated with mono-isobutyl phthalate co-treated with mono-benzyl phthalate] affects the expression of PPM1L mRNA (PMID 39752319)
- [mono-(2-ethylhexyl)phthalate co-treated with Tretinoin] results in decreased expression of PRAMEF12 mRNA (PMID 36189433)
- [mono-(2-ethylhexyl)phthalate co-treated with Tretinoin] results in increased expression of PRAMEL3E mRNA (PMID 36189433)
- [monoethyl phthalate co-treated with mono-(2-ethylhexyl)phthalate co-treated with monobutyl phthalate co-treated with monoisononylphthalate co-treated with mono-isobutyl phthalate co-treated with mono-benzyl phthalate] affects the expression of PRC1 mRNA (PMID 39752319)
- [mono-(2-ethylhexyl)phthalate co-treated with Tretinoin] results in decreased expression of PRCD mRNA (PMID 36189433)
- [monoethyl phthalate co-treated with mono-(2-ethylhexyl)phthalate co-treated with monobutyl phthalate co-treated with monoisononylphthalate co-treated with mono-isobutyl phthalate co-treated with mono-benzyl phthalate] affects the expression of PRDM1 mRNA (PMID 39752319)
- [mono-(2-ethylhexyl)phthalate co-treated with Tretinoin] results in increased expression of PRKG1 mRNA (PMID 36189433)
- [mono-(2-ethylhexyl)phthalate co-treated with Tretinoin] results in decreased expression of PRPH mRNA (PMID 36189433)
- [mono-(2-ethylhexyl)phthalate co-treated with Tretinoin] results in decreased expression of PRR15L mRNA (PMID 36189433)
- [mono-(2-ethylhexyl)phthalate co-treated with Tretinoin] results in increased expression of PRR23A3 mRNA (PMID 36189433)
- [mono-(2-ethylhexyl)phthalate co-treated with Tretinoin] results in increased expression of PRSS12 mRNA (PMID 36189433)
- [mono-(2-ethylhexyl)phthalate co-treated with Tretinoin] results in increased expression of PRTG mRNA (PMID 36189433)
- [mono-(2-ethylhexyl)phthalate co-treated with Tretinoin] results in increased expression of PSAT1 mRNA (PMID 36189433)
- [mono-(2-ethylhexyl)phthalate co-treated with Tretinoin] results in increased expression of PSG22 mRNA (PMID 36189433)
- [monoethyl phthalate co-treated with mono-(2-ethylhexyl)phthalate co-treated with monobutyl phthalate co-treated with monoisononylphthalate co-treated with mono-isobutyl phthalate co-treated with mono-benzyl phthalate] affects the expression of PSMA3 mRNA (PMID 39752319)
- [mono-(2-ethylhexyl)phthalate co-treated with Tretinoin] results in increased expression of PTAFR mRNA (PMID 36189433)
- [mono-(2-ethylhexyl)phthalate co-treated with Tretinoin] results in decreased expression of PTCHD3 mRNA (PMID 36189433)
- [mono-(2-ethylhexyl)phthalate co-treated with Tretinoin] results in decreased expression of PTCHD4 mRNA (PMID 36189433)
- [Genistein co-treated with mono-(2-ethylhexyl)phthalate] affects the expression of PTGDS mRNA (PMID 34942354)
- [mono-(2-ethylhexyl)phthalate co-treated with Tretinoin] results in decreased expression of PTGER2 mRNA (PMID 36189433)
- [mono-(2-ethylhexyl)phthalate co-treated with Tretinoin] results in increased expression of PTGER4 mRNA (PMID 36189433)
- [mono-(2-ethylhexyl)phthalate co-treated with Genistein] affects the expression of PTGES mRNA (PMID 34942354)
- [mono-(2-ethylhexyl)phthalate co-treated with Genistein] results in decreased expression of PTGS1 mRNA (PMID 34942354)
- [mono-(2-ethylhexyl)phthalate co-treated with Genistein] results in decreased expression of PTGS1 protein (PMID 34942354)
- Dexamethasone inhibits the reaction [mono-(2-ethylhexyl)phthalate results in increased expression of PTGS2 mRNA] (PMID 9013627)
- [mono-(2-ethylhexyl)phthalate co-treated with Genistein] results in increased expression of PTGS2 protein (PMID 34942354)
- [mono-(2-ethylhexyl)phthalate co-treated with Tretinoin] results in decreased expression of PTH2R mRNA (PMID 36189433)
- [mono-(2-ethylhexyl)phthalate co-treated with Tretinoin] results in increased expression of PTPN13 mRNA (PMID 36189433)
- [mono-(2-ethylhexyl)phthalate co-treated with Tretinoin] results in decreased expression of PTPRO mRNA (PMID 36189433)
- [mono-(2-ethylhexyl)phthalate co-treated with Tretinoin] results in decreased expression of PTPRV mRNA (PMID 36189433)
- [monoethyl phthalate co-treated with mono-(2-ethylhexyl)phthalate co-treated with monobutyl phthalate co-treated with monoisononylphthalate co-treated with mono-isobutyl phthalate co-treated with mono-benzyl phthalate] affects the expression of PTTG1 mRNA (PMID 39752319)
- [monoethyl phthalate co-treated with mono-(2-ethylhexyl)phthalate co-treated with monobutyl phthalate co-treated with monoisononylphthalate co-treated with mono-isobutyl phthalate co-treated with mono-benzyl phthalate] affects the expression of RACK1 mRNA (PMID 39752319)
- [monoethyl phthalate co-treated with mono-(2-ethylhexyl)phthalate co-treated with monobutyl phthalate co-treated with monoisononylphthalate co-treated with mono-isobutyl phthalate co-treated with mono-benzyl phthalate] affects the expression of RAN mRNA (PMID 39752319)
- [mono-(2-ethylhexyl)phthalate co-treated with Tretinoin] results in increased expression of RARB mRNA (PMID 36189433)
- [mono-(2-ethylhexyl)phthalate co-treated with Tretinoin] results in decreased expression of RASD1 mRNA (PMID 36189433)
- [mono-(2-ethylhexyl)phthalate co-treated with Tretinoin] results in decreased expression of RASD2 mRNA (PMID 36189433)
- [mono-(2-ethylhexyl)phthalate co-treated with Tretinoin] results in decreased expression of RASGEF1C mRNA (PMID 36189433)
- [monoethyl phthalate co-treated with mono-(2-ethylhexyl)phthalate co-treated with monobutyl phthalate co-treated with monoisononylphthalate co-treated with mono-isobutyl phthalate co-treated with mono-benzyl phthalate] affects the expression of RASL11A mRNA (PMID 39752319)
- [mono-(2-ethylhexyl)phthalate co-treated with Tretinoin] results in increased expression of RASSF10 mRNA (PMID 36189433)
- [mono-(2-ethylhexyl)phthalate co-treated with Tretinoin] results in decreased expression of RASSF4 mRNA (PMID 36189433)
- [mono-(2-ethylhexyl)phthalate co-treated with Tretinoin] results in increased expression of RBKS mRNA (PMID 36189433)
- [mono-(2-ethylhexyl)phthalate co-treated with Tretinoin] results in decreased expression of RBM24 mRNA (PMID 36189433)
- [monoethyl phthalate co-treated with mono-(2-ethylhexyl)phthalate co-treated with monobutyl phthalate co-treated with monoisononylphthalate co-treated with mono-isobutyl phthalate co-treated with mono-benzyl phthalate] affects the expression of RBM3 mRNA (PMID 39752319)
- [mono-(2-ethylhexyl)phthalate co-treated with Tretinoin] results in increased expression of RBM44 mRNA (PMID 36189433)
- [mono-(2-ethylhexyl)phthalate co-treated with Tretinoin] results in increased expression of RBP1 mRNA (PMID 36189433)
- [mono-(2-ethylhexyl)phthalate co-treated with Tretinoin] results in decreased expression of RBPJL mRNA (PMID 36189433)
- [monoethyl phthalate co-treated with mono-(2-ethylhexyl)phthalate co-treated with monobutyl phthalate co-treated with monoisononylphthalate co-treated with mono-isobutyl phthalate co-treated with mono-benzyl phthalate] affects the expression of RCN3 mRNA (PMID 39752319)
- [mono-(2-ethylhexyl)phthalate co-treated with Tretinoin] results in increased expression of REC8 mRNA (PMID 36189433)
- [mono-(2-ethylhexyl)phthalate co-treated with Tretinoin] results in decreased expression of REM2 mRNA (PMID 36189433)
- [mono-(2-ethylhexyl)phthalate co-treated with Tretinoin] results in decreased expression of RGCC mRNA (PMID 36189433)
- [monoethyl phthalate co-treated with mono-(2-ethylhexyl)phthalate co-treated with monobutyl phthalate co-treated with monoisononylphthalate co-treated with mono-isobutyl phthalate co-treated with mono-benzyl phthalate] affects the expression of RGCC mRNA (PMID 39752319)
- [mono-(2-ethylhexyl)phthalate co-treated with Tretinoin] results in decreased expression of RGS16 mRNA (PMID 36189433)
- [monoethyl phthalate co-treated with mono-(2-ethylhexyl)phthalate co-treated with monobutyl phthalate co-treated with monoisononylphthalate co-treated with mono-isobutyl phthalate co-treated with mono-benzyl phthalate] affects the expression of RGS2 mRNA (PMID 39752319)
- [mono-(2-ethylhexyl)phthalate co-treated with Tretinoin] results in decreased expression of RHOX10 mRNA (PMID 36189433)
- [mono-(2-ethylhexyl)phthalate co-treated with Tretinoin] results in increased expression of RHOX13 mRNA (PMID 36189433)
- [mono-(2-ethylhexyl)phthalate co-treated with Tretinoin] results in increased expression of RHOX2A mRNA (PMID 36189433)
- [mono-(2-ethylhexyl)phthalate co-treated with Tretinoin] results in decreased expression of RHOX8 mRNA (PMID 36189433)
- [mono-(2-ethylhexyl)phthalate co-treated with Tretinoin] results in increased expression of RHOX9 mRNA (PMID 36189433)
- [mono-(2-ethylhexyl)phthalate co-treated with Tretinoin] results in decreased expression of RIMS4 mRNA (PMID 36189433)
- [mono-(2-ethylhexyl)phthalate co-treated with Tretinoin] results in decreased expression of RIPOR3 mRNA (PMID 36189433)
- [monoethyl phthalate co-treated with mono-(2-ethylhexyl)phthalate co-treated with monobutyl phthalate co-treated with monoisononylphthalate co-treated with mono-isobutyl phthalate co-treated with mono-benzyl phthalate] affects the expression of RND2 mRNA (PMID 39752319)
